Cav3 (caveolin 3)
Rattus norvegicus, PhosphoSitePlus regulatory sites

Protein type: Cell development/differentiation; Dystrophin complex; Extracellular matrix; Motility/polarity/chemotaxis
UniProt: P51638

Modified sites with a known effect (1):
- K38 sumoylation: NINEDIVkVDFEDVI | domain Caveolin | function: receptor desensitization, altered | PMID 21362625
